MNXR205715: reaction in the MetaNetX namespace

Reaction: beta-tri-N-acetylchitotriose (MNXM1103914) + N-acetyl-D-glucosamine (MNXM1105935) = chitin (MNXM1560576) + H2O (WATER)
Not balanced or not checked.
Compounds:
- beta-tri-N-acetylchitotriose (MNXM1103914; chebi:71404), C24H41N3O16, charge 0, SMILES CC(=O)N[C@@H]1[C@@H](O)[C@H](O[C@@H]2O[C@H](CO)[C@@H](O[C@@H]3O[C@H](CO)[C@@H](O)[C@H](O)[C@H]3NC(C)=O)[C@H](O)[C@H]2NC(C)=O)[C@@H](CO)O[C@H]1O
- N-acetyl-D-glucosamine (MNXM1105935; chebi:506227), C8H15NO6, charge 0, SMILES CC(=O)N[C@H]1C(O)O[C@H](CO)[C@@H](O)[C@@H]1O
- chitin (MNXM1560576; vmhM:chtn), C24H41N3O16, charge 0, SMILES CC(O)=NC1C(O)OC(CO)C(OC2OC(CO)C(OC3OC(CO)C(O)C(O)C3N=C(C)O)C(O)C2N=C(C)O)C1O
- H2O (WATER; mnx:WATER), H2O, charge 0, SMILES [H]O[H]

The same reaction in each source database:
- VMH HMR_9485: Water + Chitin => N-acetyl-D-glucosamine + Chitin(N-1)
